# Gabpa (GA repeat binding protein, alpha)

Organism: Mus musculus
Source: TRRUST v2
Content: regulatory links found by sentence-based text mining and checked by hand

Activated targets (5):
- Sod3 (superoxide dismutase 3, extracellular): PMID 12374566
- Skp2 (S-phase kinase-associated protein 2): PMID 12907639
- Chrne (cholinergic receptor, nicotinic, epsilon polypeptide): PMID 17304221
- Il10 (interleukin 10): PMID 21454555
- Il7r (interleukin 7 receptor): PMID 18390712

Targets, direction not stated (2):
- Cox4i1 (cytochrome c oxidase subunit 4I1): PMID 22992721
- Cyp7b1 (cytochrome P450, family 7, subfamily b, polypeptide 1): PMID 19729835
